temocapril hydrochloride
Homo sapiens, Comparative Toxicogenomics Database, MeSH C055603

Interactions in context:
- CES1 protein results in increased hydrolysis of temocapril hydrochloride (PMID 15908471, 9300133)
- [Carvedilol co-treated with temocapril hydrochloride co-treated with Spironolactone co-treated with Aspirin] affects the expression of NPPB protein (PMID 21378469)
